PARK7 enhancing antioxidative‐stress processes in BMSCs
PARK7 enhances antioxidative‐stress processes of BMSCs via the ERK1/2 pathway. Fei Zhang, et al. J Cell Biochem. 2021 Feb;122(2):222-234. PMC7820948, F6

Hypothetical model of PARK7 enhancing antioxidative‐stress processes in BMSCs. A hallmark of oxidative stress is excessive production of ROS. PARK7 promotes the phosphorylation of MEK1/2 and ERK1/2. Phosphorylated ERK1/2 is then transferred to the nucleus, which phosphorylates the downstream effector, Elk1. Phosphorylated Elk1 then promotes the expression of antioxidative enzymes, such as SOD. Antioxidative proteins, such as PARK7 and SOD, then eliminate excessive intracellular ROS, thereby promoting the survival of BMSCs under oxidative‐stress conditions. BMSC, bone marrow‐derived mesenchymal stem cell; Elk1, ETS domain‐containing protein Elk‐1;ERK1/2, extracellular signal‐regulated kinase 1/2; MEK1/2, MAP kinase‐ERK kinase; PARK7, Parkinson's disease protein 7; ROS, reactive oxygen species; SOD, superoxide dismutase

Automatic matches of the figure's words to Homo sapiens gene names (unchecked): MAPK3, MAPK1, SOD1, SOD2, SOD3, ELK1, KCNH4, KCNH8
